# BTN3A3
Organism: Homo sapiens

Complexes listed under this subunit:
BTN3A3 x4 [PDB; PDB:6j0l, PDB:6j0g, PDB:6j0k]